FlpA regulon
Lactobacillus fermentum IFO 3956, RegPrecise 3

Biological process: Heavy metal resistance
Effector: Oxygen
Regulator family: CRP
Regulator locus tag: LAF_1699, LAF_1464
Regulog: FlpA - Lactobacillaceae
Regulator type: Transcription factor
Regulation mode: activator (repressor)
Size: 7 genes in 4 operons
Method: comparative genomics reconstruction; positions are relative to the first gene's start codon

Regulated operons:
Operon copZ-LAF_1465-flpA
  Site: AAGTTGATAGAAAACAATTT at -91 (score 4.8)
  copZ (LAF_1466): Copper chaperone
  LAF_1465: Hypothetical protein
  flpA (LAF_1464): Heavy metal resistance transcriptional regulator FlpA, Crp family
Operon cadA
  Site: CTCTTGATTCCGATCAATTT at -69 (score 5.2)
  cadA (LAF_1702): Lead, cadmium, zinc and mercury transporting ATPase (EC:3.6.3.-)
Operon copZ
  Site: AAGTTGATGAGGATCAATTA at -68 (score 5.1)
  copZ (LAF_1701): Copper chaperone
Operon dps-flpA
  Site: AAGTTGATGAGGATCAATTA at -298 (score 5.1)
  dps (LAF_1700): Non-specific DNA-binding protein Dps / Iron-binding ferritin-like antioxidant protein / Ferroxidase (EC 1.16.3.1)
  flpA (LAF_1699): Heavy metal resistance transcriptional regulator FlpA, Crp family
